KIR2DS4: innate immunity interactions
Curated in InnateDB. Organism: Homo sapiens.

- KIR2DS4 directly interacts with HLA-A (direct interaction). fluorescence polarization spectroscopy, PMID 19858347
- KIR2DS4 directly interacts with HLA-C (direct interaction). fluorescence polarization spectroscopy, PMID 19858347